# YTHDF1
Organism: Homo sapiens

Complexes listed under this subunit:
- YTHDF1 x4 [PDB; PDB:7yyj, PDB:7ql7, PDB:7pcu, PDB:7qkn, PDB:7yyf, PDB:7yz8, PDB:4rci, PDB:7yye]